Proposed terpenoid biosynthetic pathway
Comparative transcriptome analysis reveals candidate genes for the biosynthesis of natural insecticide in Tanacetum cinerariifolium. Sana Khan, et al. BMC Genomics. 2017;18:54. PMC5220608, F7

Proposed terpenoid biosynthetic pathway. HMG Co-A synthase (Hydroxymethylglutaryl-CoA synthase); HMG Co-A reductase (Hydroxymethylglutaryl-CoA reductase); DOXP reductoisomerase (1-deoxy-D-xylulose-5-phosphate reductoisomerase); CDP –ME synthase (2-C-methyl-D-erythritol 4-phosphate cytidylyltransferase); CDP-ME kinase (4-diphosphocytidyl-2-C-methyl-D-erythritol kinase); HMBPP reductase (4-hydroxy-3-methylbut-2-enyl diphosphate reductase), cppase (chrysanthemoyl pyrophosphate synthase). The numerical number in red represent predominant enzymes in flower and green represents enzymes predominant in leaf
